# Arachidonate + Oxygen + NADPH + H+ <=> 11,12-EET + NADP+ + H2O
KEGG reaction R07050

[Equation]
Arachidonate + Oxygen + NADPH + H+ <=> 11,12-EET + NADP+ + H2O

[Compounds]
H2O (C00001, H2O)
NADPH (C00005, C21H30N7O17P3)
NADP+ (C00006, C21H29N7O17P3)
Oxygen (C00007, O2)
H+ (C00080, H)
Arachidonate (C00219, C20H32O2)
11,12-EET (C14770, C20H32O3)

[Substrate-product pairs]
NADPH / NADP+ (RC00001)
Arachidonate / 11,12-EET (RC01711)

[Pathways]
Arachidonic acid metabolism (map00590)
Metabolic pathways (map01100)

[Enzymes]
unspecific monooxygenase (EC 1.14.14.1)
(EC 1.14.14.-)

[Orthologs]
cytochrome P450 family 2 subfamily B (CYP2B, K07412): human CYP2B6
cytochrome P450 family 2 subfamily C (CYP2C, K07413): human CYP2C19, CYP2C8, CYP2C9, CYP2C18
cytochrome P450 family 2 subfamily J (CYP2J, K07418): human CYP2J2
long-chain fatty acid omega-monooxygenase (CYP4A, K07425): human CYP4A11, CYP4A22
cytochrome P450 family 2 subfamily B6 (CYP2B6, K17709): human CYP2B6
cytochrome P450 family 2 subfamily C8 (CYP2C8, K17718): human CYP2C8
cytochrome P450 family 2 subfamily C9 (CYP2C9, K17719): human CYP2C9

[Comment]
CYP2C8/9/10/11/23/34/40, CYP2B, CYP2J2/4, CYP4A2/3

[References]
Knights KM et al. Renal drug metabolism in humans: the potential for drug-endobiotic interactions involving cytochrome P450 (CYP) and UDP-glucuronosyltransferase (UGT). Br J Clin Pharmacol 76:587-602 (2013) PMID:23362865
Fleming I. Cytochrome p450 and vascular homeostasis. Circ Res 89:753-62 (2001) PMID:11679404
Tsao CC et al. CYP2C40, a unique arachidonic acid 16-hydroxylase, is the major CYP2C in murine intestinal tract. Mol Pharmacol 58:279-87 (2000) PMID:10908295
